Organism: Lactobacillus johnsonii NCC 533
Source: RegPrecise 3
Regulator type: RNA regulatory element
Size: 1 genes in 1 operons
Method: comparative genomics reconstruction; positions are relative to the first gene's start codon

Regulated operons:
- ribU. Element: GTTGTCTTCAGGGCA... at -193 (score 91.8). Genes: ribU (LJ1088): Substrate-specific component RibU of riboflavin ECF transporter.

Regulon: FMN regulon
Biological process: Riboflavin biosynthesis
Effector: Flavin mononucleotide
Regulator family: RF00050
Regulog: FMN - Lactobacillaceae
